Induction, persistent proliferation/sustained proliferation
Key event 1394, AOP-Wiki

Level of organisation: Cellular
Component: process cellular response to oxidative stress (GO:0034599), action increased
Component: process macrophage activation involved in immune response (GO:0002281), object macrophage (CL:0000235), action increased
Component: process hypoxia (MP:0005039), object hypoxia-inducible factor 1-alpha (PR:000008555), action decreased
Component: process hypoxia (MP:0005039), object von Hippel-Lindau disease tumor suppressor (PR:000017294), action decreased
Upstream events: Hepatocytotoxicity
Downstream events: Liver Cancer
Taxa (evidence): rodents (high), Homo sapiens (high)
Life stages: All life stages (high)
Sex: Mixed (high)

Part of:
- Cyp2E1 Activation Leading to Liver Cancer (AOP 220, as key event)

How it works:
Cellular proliferation rates increase in response to cell death in the liver in order to replace the dying cells. Cellular proliferation refers to the production of new cells to maintain a balance of cell division and cell loss. This key event describes conditions under which this process is persistent or sustained because of chronic exposure. This process is analogous to liver regenerative proliferation (e.g., regerating liver cells following partial hepatectomy), which is often used as a model.
The liver has two modes of regenerating lost cells: (1) via cellular hypertrophy and division of existing cells; or (2) via proliferation of a population of facultative stem cells, called biliary epithelial cells (BECs), located at the Canals of Hering (in zone 1 where canaliculi join and drain into the main bile duct). Facultative stem cells are functional, differentiated cells that will dedifferentiate in response to tissue damage, thereby becoming a population of progenitor cells that can redifferentiate to replace multiple lost cell types.In a process known as ductal expansion, BECs dedifferentiate into oval cells, which then redifferentiate into hepatocytes or BECs in order to regenerate damaged liver tissue. Liver regeneration has been reviewed (Mao, et al. 2014, Stanger 2015, Yanger and Stanger 2011).
At the molecular level, two dimeric transcription factors, AP-1 (particularly the c-Jun monomer) and NF-kappaB, are key players during liver cellular proliferation and regeneration. While neither is expressed in normal liver tissue, they are upregulated during normal hepatic regeneration, and are required for regeneration (Alcorn, et al. 1990, Cressman, et al. 1994, FitzGerald, et al. 1995). Indeed, rodents lacking AP-1 or NF-kappaB display impaired liver regeneration, often leading to death (Behrens, et al. 2002, Schrum, et al. 2000). Both NF-kappaB and c-Jun (AP-1) are required for embryonic liver development, and a loss of either one is embryonic lethal due to widespread cell death and liver degeneration (Behrens, et al. 2002, Eferl, et al. 1999, Jochum, et al. 2001, Li, et al. 1999, Rudolph, et al. 2000).
A causal network for sustained proliferation and regenerative proliferation in liver can also occur via WNT signaling and the following pathways: the network begins with oxidative stress or other mechanisms causing liver tissue injury which in turn causes (2) activation of macrophages and wound repair (Boulter et al., 2012), (3) increased hypoxia through diminished blood supply or activity of reactive oxygen species (Ju et al., 2016, Gonzalez et al., 2018) and (4) increased expression of Wnt ligands (Okabe et al., 2016). The activation of macrophages causes (5) activation of Wnt proteins and Wnt signaling (Boulter et al., 2012, Vanella and Wynn 2017). The activation and/or increased expression of Wnt signaling ligands causes (6) binding of the Wnt ligand to the co-receptors Frizzled (FZD family) and (7) Low-density lipoprotein receptor-related proteins 5 and 6 (LRP5/6) which then (8) recruit and phosphorylate Dishevelled (DVL1) and the scaffold protein Axin (Takigawa and Brown 2008).
The phosphorylation and recruitment of Axin (AXIN1, AXIN2), (33) inhibits formation of the beta-catenin destruction complex, composed of AXIN1 or AXIN2, adenomatosis polyposis coli (APC), beta-catenin (CTNNB1) and glycogen synthase kinase 3 (GSK3), which (10) targets beta-catenin for degradation. Inhibiting formation of the destruction complex increases the amount of available beta-catenin to (11) interact and complex with the transcription factor 7 and lymphoid enhancer-binding factor (TCF/LEF) family of transcription factors (TF7, TCF7L1, TCF7L2, LEF1; Takigawa and Brown 2008). The TCF/LEF:beta-catenin complex then (12) activates transcription of MYC proto-oncogene (MYC) and (13) cyclin D1 or CCND1 (Schuijers et al 2014;Katoh 2017). Activation of Wnt signaling (14) inhibits GSK3 phosphorylation activity which then (15) represses forkhead box M1 (FOXM1) activity, (34) causes increased turnover of CCND1 and (35) increases proteolysis of MYC (Katoh 2017; Gregory et al., 2003).
FOXM1 activates (16) transcription of MYC and (17) transcription of MAPK8, the mitogen-activated protein kinase (also known as JNK1; Wierstra and Alves 2007; Wang et al., 2008). Transcriptional activation of MAPK8 then leads to (36) transcriptional activation of CCND1 (Wang et al., 2008). Transcriptional activation of MYC causes (18) transcription of cyclin-dependent kinase 4 (CDK4) which leads to (19, 20) formation of a CDK4 and CCND1 complex (Wang et al 2011). The cyclin-CDK complex then (21) inhibits activity of the retinoblastoma (RB1) transcriptional corepressor 1 which (22) negatively regulates the cell cycle (Burkhart and Sage 2008). Dysregulation of G1/S transition by inhibition of RB1 and/or FOXM1 (23) leads to cell proliferation (Wierstra and Alves 2007; Burkhart and Sage 2008).
MYC can also be activated via hypoxia signaling where an increase in hypoxia (24) decreases the activity of oxygen sensor hypoxia-inducible factor 1 alpha inhibitor (HIF1AN) thereby reducing the ability of HIF1AN to (25) hydroxylate and inhibit hypoxia-inducible factor 1 alpha (HIF1A) activity (Whyte et al., 2012; Mahon et al., 2001). Hypoxia also can (26) inhibit activity of the von Hippel-Lindau (VHL) tumor suppressor protein which has been shown to (27) hydroxylate HIF1A in an O2 dependent manner marking HIF1A for degradation and inactivation in addition to inhibiting expression of HIF1A (Mahon et al., 2001). In stem cells, activated HIF1A (28) increases expression of TCF/LEF leading to increased expression of genes including MYC (Whyte et al., 2012; Tiburcio et al., 2014).
The long WNT Signaling Pathway Activating noncoding RNA (WSPAR) is often highly expressed in hepatocellular carcinoma cells and has been found to (29) activate expression of members of the TCF/LEF family (Zhan et al 2017). TCF/LEF transcription factors (30) increase transcription of AXIN2 and increase destruction of beta-catenin in a Wnt signaling negative feedback loop (Jho et al., 2002). TCF/LEF transcription factors form a negative feedback loop that inhibits Wnt signaling by (31) activating transcription of the dickkopf Wnt signaling pathway inhibitor 1 (DKK1) which then (32) binds to the LRP co-receptor (Takigawa and Brown 2008). Finally, cellular G1/S transition can also be dysregulated by (35) phosphorylation of RB1 by the 26S proteasome non-ATPase regulatory subunit 10 (PSMD10) which results in an increase in proteosomal degradation of RB1 (Higashitsuji et al., 2005).

How it is measured or detected:
- Proliferation. In vivo or in vitro cellular proliferation can be measured following a multiday 5-bromo-2'-deoxyuridine (BrdU) exposure and quantification of BrdU incorporation in DNA by immunohistochemistry. Alternatively, cells or tissue sections may be stained for Ki-67 or proliferating cell nuclear antigen (PCNA) for a snapshot of cellular proliferation. Use of BrdU, Ki-67, and PCNA in risk assessment has been described in detail (Wood, et al. 2015). A variety of commercial kits exist for this assay.
- Regeneration. Liver regeneration can be observed following partial hepatectomy. Method for 2/3 partial hepatectomy have been described (Mitchell and Willenbring 2008, Mitchell and Willenbring 2014)
- Gene expression analysis can be conducted to demonstrate increased expression of AP-1 or NF-kappaB monomers, or decreased expression of negative regulators, which can be used as an indicator that there is increased cellular proliferation in the liver.
- A BrdU-ELISA incorporation in vivo test method is also described in OECD TG 442B (The Local Lymph Node Assay, which is for skin sensitization).

Taxonomic applicability:
This key event has been well studied in mice, rats (Taub 2004), and zebrafish (Cox and Goessling 2015, Goessling and Sadler 2015), which are all systems that are thought to work in a similar way to human liver cell proliferation and regeneration (Kwon, et al. 2015).

References:
Alcorn, J.A., Feitelberg, S.P., Brenner, D.A., 1990. Transient induction of c-jun during hepatic regeneration. Hepatology 11, 909-915.
Behrens, A., Sibilia, M., David, J.P., Möhle-Steinlein, U., Tronche, F., Schütz, G., Wagner, E.F., 2002. Impaired postnatal hepatocyte proliferation and liver regeneration in mice lacking c-jun in the liver. EMBO J. 21, 1782-1790.
Boulter L, Govaere O, Bird TG, Radulescu S, Ramachandran P, Pellicoro A, Ridgway RA, et al. Macrophage-derived Wnt opposes Notch signaling to specify hepatic progenitor cell fate in chronic liver disease. Nat Med. 2012 Mar 4;18(4):572-9. doi: 10.1038/nm.2667.
Burkhart DL, Sage J. Cellular mechanisms of tumour suppression by the retinoblastoma gene. Nat Rev Cancer. 2008 Sep;8(9):671-82. doi: 10.1038/nrc2399.
Cox, A.G., Goessling, W., 2015. The lure of zebrafish in liver research: regulation of hepatic growth in development and regeneration. Curr. Opin. Genet. Dev. 32, 153-161.
Cressman, D.E., Greenbaum, L.E., Haber, B.A., Taub, R., 1994. Rapid activation of post-hepatectomy factor/nuclear factor κB in hepatocytes, a primary response in the regenerating liver. J. Biol. Chem. 269, 30429-30435.
Eferl, R., Sibilia, M., Hilberg, F., Fuchsbichler, A., Kufferath, I., Guertl, B., Zenz, R., Wagner, E.F., Zatloukal, K., 1999. Functions of c-Jun in liver and heart development. J. Cell Biol. 145, 1049-1061.
FitzGerald, M.J., Webber, E.M., Donovan, J.R., Fausto, N., 1995. Rapid DNA binding by nuclear factor κB in hepatocytes at the start of liver regeneration. Cell Growth and Differentiation 6, 417-427.
Goessling, W., Sadler, K.C., 2015. Zebrafish: an important tool for liver disease research. Gastroenterology 149, 1361-1377.
Gregory MA, Qi Y, Hann SR. Phosphorylation by glycogen synthase kinase- controls c-myc proteolysis and subnuclear localization. J Biol Chem. 2003 Dec 19;278(51):51606-12. Epub 2003 Oct 16. PubMed PMID: 14563837.
Higashitsuji H, Liu Y, Mayer RJ, Fujita J. The oncoprotein gankyrin negatively regulates both p53 and RB by enhancing proteasomal degradation. Cell Cycle. 2005 Oct;4(10):1335-7. Epub 2005 Oct 17. PubMed PMID: 16177571.
Jho EH, Zhang T, Domon C, Joo CK, Freund JN, Costantini F. Wnt/beta-catenin/Tcf signaling induces the transcription of Axin2, a negative regulator of the signaling pathway. Mol Cell Biol. 2002 Feb;22(4):1172-83
Katoh M. Canonical and non-canonical WNT signaling in cancer stem cells and their niches: Cellular heterogeneity, omics reprogramming, targeted therapy and tumor plasticity (Review). Int J Oncol. 2017 Nov;51(5):1357-1369. doi: 10.3892/ijo.2017.4129.
Jochum, W., Passegué, E., Wagner, E.F., 2001. AP-1 in mouse development and tumorigenesis. Oncogene 20, 2401-2412.
Kwon, Y.J., Lee, K.G., Choi, D., 2015. Clinical implications of advances in liver regeneration. Clin. Mol. Hepatol. 21, 7-13.
Li, Q., Van Antwerp, D., Mercurio, F., Lee, K.F., Verma, I.M., 1999. Severe liver degeneration in mice lacking the IkappaB kinase 2 gene. Science 284, 321-325.
Mao, S.A., Glorioso, J.M., Nyberg, S.L., 2014. Liver regeneration. Transl. Res. 163, 352-362.
Mitchell, C., Willenbring, H., 2008. A reproducible and well-tolerated method for 2/3 partial hepatectomy in mice. Nat. Protoc. 3, 1167-1170.
Mitchell, C., Willenbring, H., 2014. Addendum: A reproducible and well-tolerated method for 2/3 partial hepatectomy in mice. Nat. Protoc. 9, 10.1038/nprot.2014.122.
OECD (2018), Test No. 442B: Skin Sensitization: Local Lymph Node Assay: BrdU-ELISA or –FCM, OECD Guidelines for the Testing of Chemicals, Section 4, OECD Publishing, Paris, https://doi.org/10.1787/9789264090996-en.
Rudolph, D., Yeh, W.-., Wakeham, A., Rudolph, B., Nallainathan, D., Potter, J., Elia, A.J., Mak, T.W., 2000. Severe liver degeneration and lack of NF-κB activation in NEMO/IKK γ- deficient mice. Genes and Development 14, 854-862.
Schrum, L.W., Black, D., Iimuro, Y., Rippe, R.A., Brenner, D.A., Behrns, K.E., 2000. c-Jun does not mediate hepatocyte apoptosis following NFκB inhibition and partial hepatectomy. J. Surg. Res. 88, 142-149.
Schuijers J, Mokry M, Hatzis P, Cuppen E, Clevers H. Wnt-induced transcriptional activation is exclusively mediated by TCF/LEF. EMBO J. 2014 Jan 13;33(2):146-56. doi: 10.1002/embj.201385358.
Stanger, B.Z., 2015. Cellular homeostasis and repair in the mammalian liver. Annu. Rev. Physiol. 77, 179-200.
Takigawa Y, Brown AM. Wnt signaling in liver cancer. Curr Drug Targets. 2008; 9:1013-24
​
Tiburcio PD, Choi H, Huang LE. Complex role of HIF in cancer: the known, the unknown, and the unexpected. Hypoxia (Auckl). 2014 Jun 18;2:59-70.
Vannella KM, Wynn TA. Mechanisms of Organ Injury and Repair by Macrophages. Annu Rev Physiol. 2017 Feb 10;79:593-617. doi:10.1146/annurev-physiol-022516-034356.
Wang C, Lisanti MP, Liao DJ. Reviewing once more the c-myc and Ras collaboration: converging at the cyclin D1-CDK4 complex and challenging basic concepts of cancer biology. Cell Cycle. 2011 Jan 1;10(1):57-67.
Wang IC, Chen YJ, Hughes DE, Ackerson T, Major ML, Kalinichenko VV, Costa RH, Raychaudhuri P, Tyner AL, Lau LF. FoxM1 regulates transcription of JNK1 to promote the G1/S transition and tumor cell invasiveness. J Biol Chem. 2008 Jul 25;283(30):20770-8. doi: 10.1074/jbc.M709892200.
Whyte JL, Smith AA, Helms JA. Wnt signaling and injury repair. Cold Spring Harb Perspect Biol. 2012 Aug 1;4(8):a008078. doi: 10.1101/cshperspect.a008078.
Wierstra I, Alves J. FOXM1, a typical proliferation-associated transcription factor. Biol Chem. 2007 Dec;388(12):1257-74.
Wierstra I, Alves J. FOXM1c is activated by cyclin E/Cdk2, cyclin A/Cdk2, and cyclin A/Cdk1, but repressed by GSK-3alpha. Biochem Biophys Res Commun. 2006 Sep15;348(1):99-108.
Wood, C.E., Hukkanen, R.R., Sura, R., Jacobson-Kram, D., Nolte, T., Odin, M., Cohen, S.M., 2015. Scientific and Regulatory Policy Committee (SRPC) Review: Interpretation and Use of Cell Proliferation Data in Cancer Risk Assessment. Toxicol. Pathol. 43, 760-775.
Yanger, K., Stanger, B.Z., 2011. Facultative stem cells in liver and pancreas: fact and fancy. Dev. Dyn. 240, 521-529.
Zhan T, Rindtorff N, Boutros M. Wnt signaling in cancer. Oncogene. 2017;36:146-1473